Biosynthesis of Rhodopetrobactin A, Rhodopetrobactin B in Rhodopseudomonas palustris CGA009

Organism: Rhodopseudomonas palustris CGA009 (NCBI taxon 1076)
Biosynthetic class: NRPS, Type IV
Locus: CP116810.1, positions 2704065-2711838. Evidence linking the locus to the compound: Correlation of genomic and metabolomic data [doi:10.1111/1462-2920.14078]
Annotation: completeness complete, quality questionable.

Compounds
- Rhodopetrobactin A: C38H56N6O12, 788.4000 Da; SMILES OC1=CC=C(C(NCCCCN(C(C)=O)CCCCNC(CC(C(O)=O)(CC(NCCCCNCCCCNC(C2=CC(O)=C(O)C=C2)=O)=O)O)=O)=O)C=C1O; bioactivity: Cytotoxicity (tested, not observed); structure evidence: NMR [doi:10.1111/1462-2920.14078]; MS/MS [doi:10.1111/1462-2920.14078]
- Rhodopetrobactin B: C40H58N6O13, 830.9300 Da; SMILES OC1=CC=C(C(NCCCCN(C(C)=O)CCCCNC(CC(C(O)=O)(CC(NCCCCN(C(C)=O)CCCCNC(C2=CC(O)=C(O)C=C2)=O)=O)O)=O)=O)C=C1O; bioactivity: Cytotoxicity (tested, not observed); structure evidence: NMR [doi:10.1111/1462-2920.14078]; MS/MS [doi:10.1111/1462-2920.14078]

Annotated genes
- TX73_012325: sugar phosphate isomerase/epimerase
- TX73_012330: DUF6005 family protein
- TX73_012335: AMP-binding protein
- TX73_012340: IucA/IucC family protein
- TX73_012345: IucA/IucC family protein

References: doi:10.1111/1462-2920.14078